MNXR121944: reaction in the MetaNetX namespace

Reaction: pyrazolidine (MNXM12819) + Acceptor (MNXM8975) = a reduced two electron carrier (MNXM36) + 2-pyrazoline (MNXM9897)
Not balanced or not checked.

The same reaction in each source database:
- MetaCyc RXN-7442: pyrazolidine + an oxidized electron carrier => a reduced two electron carrier + 2-pyrazoline
- ModelSEED rxn45179: Acceptor + pyrazolidine = 2-pyrazoline + Donor-H2
